MNXR181347: alcohol dehydrogenase [NAD(P)+]

Reaction: NADP(+) + (1R,2S,4R)-borneol = (S)-(-)-citronellal + NADPH
Not balanced or not checked.
Compounds:
- NADP(+) (MNXM5; chebi:58349), C21H25N7O17P3, charge -3, SMILES NC(=O)C1=CC=C[N+]([C@@H]2O[C@H](COP(=O)([O-])OP(=O)([O-])OC[C@H]3O[C@@H](N4C=NC5=C4N=CN=C5N)[C@H](OP(=O)([O-])[O-])[C@@H]3O)[C@@H](O)[C@H]2O)=C1
- (1R,2S,4R)-borneol (MNXM733357; chebi:15393), C10H18O, charge 0, SMILES CC1(C)[C@@H]2CC[C@@]1(C)[C@@H](O)C2
- (S)-(-)-citronellal (MNXM6560; chebi:368), C10H18O, charge 0, SMILES CC(C)=CCC[C@H](C)CC=O
- NADPH (MNXM738702; chebi:57783), C21H26N7O17P3, charge -4, SMILES NC(=O)C1=CN([C@@H]2O[C@H](COP(=O)([O-])OP(=O)([O-])OC[C@H]3O[C@@H](N4C=NC5=C4N=CN=C5N)[C@H](OP(=O)([O-])[O-])[C@@H]3O)[C@@H](O)[C@H]2O)C=CC1
EC numbers: 1.1.1.71 (alcohol dehydrogenase [NAD(P)(+)])

The same reaction in each source database:
- ModelSEED rxn36012 (alcohol dehydrogenase [NAD(P)+]; ALCOHOL-DEHYDROGENASE-NADP+-RXN.c.metaexp.CPD-1903_CPD-7986_NADP_NADPH; alcohol dehydrogenase [NAD(P)]; alcohol:NAD(P)+ oxidoreductase; aldehyde reductase (NADPH/NADH); retinal reductase): NADP + H+ + d-Borneol = NADPH + (S)-(-)-Citronellal
